# (Gal)2 (GalNAc)1 (GlcNAc)2 (LFuc)1
KEGG glycan G01179

Properties
Mass: 1098
Composition: (Gal)2 (GalNAc)1 (GlcNAc)2 (LFuc)1
